Regulator: AM/b2 integrin
Type: complex
Organism: Homo sapiens
Identifier: SIGNOR-C170
Members: ITGB2, ITGAM

Targets:
- AM/b2 integrin (complex) up-regulates Cell_adhesion (phenotype) (indirect). PMID 25388208
- AM/b2 integrin (complex) up-regulates the activity of PTK2 (indirect). PMID 15688067